Aluminum Hydroxide
Cavia porcellus, Comparative Toxicogenomics Database, MeSH D000536

Interactions in context:
- [Ovalbumin co-treated with Aluminum Hydroxide] affects the expression of CYP1A1 protein (PMID 34774659)
- Particulate Matter affects the reaction [[Ovalbumin co-treated with Aluminum Hydroxide] affects the expression of CYP1A1 protein] (PMID 34774659)
- Resveratrol affects the reaction [Particulate Matter affects the reaction [[Ovalbumin co-treated with Aluminum Hydroxide] affects the expression of CYP1A1 protein]] (PMID 34774659)
- [Ovalbumin co-treated with Aluminum Hydroxide] affects the expression of IFNG protein (PMID 34774659)
- Particulate Matter affects the reaction [[Ovalbumin co-treated with Aluminum Hydroxide] affects the expression of IFNG protein] (PMID 34774659)
- Resveratrol affects the reaction [Particulate Matter affects the reaction [[Ovalbumin co-treated with Aluminum Hydroxide] affects the expression of IFNG protein]] (PMID 34774659)
- [Ovalbumin co-treated with Aluminum Hydroxide] affects the expression of IL17A protein (PMID 34774659)
- Particulate Matter affects the reaction [[Ovalbumin co-treated with Aluminum Hydroxide] affects the expression of IL17A protein] (PMID 34774659)
- Resveratrol affects the reaction [Particulate Matter affects the reaction [[Ovalbumin co-treated with Aluminum Hydroxide] affects the expression of IL17A protein]] (PMID 34774659)
- [Ovalbumin co-treated with Aluminum Hydroxide] affects the expression of IL6 protein (PMID 34774659)
- Particulate Matter affects the reaction [[Ovalbumin co-treated with Aluminum Hydroxide] affects the expression of IL6 protein] (PMID 34774659)
- Resveratrol affects the reaction [Particulate Matter affects the reaction [[Ovalbumin co-treated with Aluminum Hydroxide] affects the expression of IL6 protein]] (PMID 34774659)
- [Ovalbumin co-treated with Aluminum Hydroxide] affects the expression of TNF protein (PMID 34774659)
- Particulate Matter affects the reaction [[Ovalbumin co-treated with Aluminum Hydroxide] affects the expression of TNF protein] (PMID 34774659)
- Resveratrol affects the reaction [Particulate Matter affects the reaction [[Ovalbumin co-treated with Aluminum Hydroxide] affects the expression of TNF protein]] (PMID 34774659)

Effects on cell and tissue processes:
- Particulate Matter affects the reaction [[Ovalbumin co-treated with Aluminum Hydroxide] affects leukocyte migration involved in inflammatory response], in Lung (PMID 34774659)
- Resveratrol affects the reaction [[Ovalbumin co-treated with Aluminum Hydroxide] affects leukocyte migration involved in inflammatory response], in Lung (PMID 34774659)
- Resveratrol affects the reaction [Particulate Matter affects the reaction [[Ovalbumin co-treated with Aluminum Hydroxide] affects leukocyte migration involved in inflammatory response]], in Lung (PMID 34774659)
